Pathway figure: Reassessing the Abundance of miRNAs in the Human Pancreas and Rodent Cell Lines and Its Implication
Paper: Reassessing the Abundance of miRNAs in the Human Pancreas and Rodent Cell Lines and Its Implication. Guihua Sun, et al. Noncoding RNA. 2023 Apr;9(2):20. PMC10037588, F6
Automatic matches of the figure's words to Homo sapiens gene names (unchecked): INS, INSR, CBL, GRB2, TSC2, RHEB, ELK1, FOXO1, BAD, EIF4E, POC1A, FAS
Automatic matches of the figure's words to Mus musculus gene names (unchecked): Insr, Lar, Cbl, Grb2, Ps, tor, tp, Tsc2, Rheb, Elk1, Foxo1, Bad, Eif4e, Poc1a, Acc, Fas

Caption: KEGG pathway view of islet-genes that are experimentally validated targets of miR-148a-3p, miR-375, and miR-7-5p. All islet-genes that are experimentally validated targets of miR-148a-3p, miR-375, and miR-7 were put into Pathview to generate a KEGG pathway graph of the insulin signaling pathway (hsa04910). If the node of a protein is labeled in white, no targets from the three miRNAs is involved in regulating this protein. Nodes labeled from yellow to green to red indicate that an increased number of targets are correlated with the protein at this node in the pathway.
